An enzyme class
Reactions measured:
- Reduced thioredoxin + Arsenate <-> H2O + Oxidized thioredoxin + Arsenite

EC 1.20.4.4, arsenate reductase (thioredoxin) (SABIO-RK enzyme)
Class: Oxidoreductases > Acting on phosphorus or arsenic in donors > Acting on phosphorus or arsenic in donors, with disulfide as acceptor